Organism: Paramagnetospirillum magneticum (strain ATCC 700264 / AMB-1) (Magnetospirillum magneticum)

Member: Putative 8-amino-7-oxononanoate synthase, gene bioF (amb2759), UniProt Q2W3L2, EC 2.3.1.47
  6-carboxyhexanoyl-[ACP] + L-alanine + H(+) = (8S)-8-amino-7-oxononanoate + holo-[ACP] + CO2 [RHEA:42288]
  Cofactors: pyridoxal 5'-phosphate

Sub-pathway: biotin from 7,8-diaminononanoate
Step 1 of 2: ATP-dependent dethiobiotin synthetase BioD, gene bioD (amb2762), UniProt Q2W3K9, EC 6.3.3.3
  (7R,8S)-7,8-diammoniononanoate + CO2 + ATP = (4R,5S)-dethiobiotin + ADP + phosphate + 3 H(+) [RHEA:15805]
  Cofactors: Mg(2+)
  Location: Cytoplasm
  Evidence for the pathway: by sequence model
Step 2 of 2: Biotin synthase, gene bioB (amb2757), UniProt Q2W3L4, EC 2.8.1.6
  (4R,5S)-dethiobiotin + (sulfur carrier)-SH + 2 reduced [2Fe-2S]-[ferredoxin] + 2 S-adenosyl-L-methionine = (sulfur carrier)-H + biotin + 2 5'-deoxyadenosine + 2 L-methionine + 2 oxidized [2Fe-2S]-[ferredoxin] [RHEA:22060]
  Cofactors: [4Fe-4S] cluster, [2Fe-2S] cluster
  Function: Catalyzes the conversion of dethiobiotin (DTB) to biotin by the insertion of a sulfur atom into dethiobiotin via a radical-based mechanism.
  Evidence for the pathway: by sequence model

Pathway: biotin biosynthesis (cofactor biosynthesis) in Paramagnetospirillum magneticum (strain ATCC 700264 / AMB-1) (Magnetospirillum magneticum).
